L-tryptophan biosynthesis in Edwardsiella ictaluri (strain 93-146)

Class: Amino-acid biosynthesis

Sub-pathway: L-tryptophan from chorismate
Step 5 of 5: Tryptophan synthase alpha chain, gene trpA (NT01EI_1687), UniProt C5BDB6, EC 4.2.1.20
  (1S,2R)-1-C-(indol-3-yl)glycerol 3-phosphate + L-serine = D-glyceraldehyde 3-phosphate + L-tryptophan + H2O [RHEA:10532]
  Evidence for the pathway: by sequence model
Step 5 of 5: Tryptophan synthase beta chain, gene trpB (NT01EI_1688), UniProt C5BDB7, EC 4.2.1.20
  (1S,2R)-1-C-(indol-3-yl)glycerol 3-phosphate + L-serine = D-glyceraldehyde 3-phosphate + L-tryptophan + H2O [RHEA:10532]
  Cofactors: pyridoxal 5'-phosphate
  Function: The beta subunit is responsible for the synthesis of L-tryptophan from indole and L-serine.
  Evidence for the pathway: by sequence model
